Idoxuridine
Homo sapiens, Comparative Toxicogenomics Database, MeSH D007065

Idoxuridine results in increased activity of protein:
- NR1I2 (PMID 25455453)
